MNXR204996: reaction in the MetaNetX namespace

Reaction: 2 UDP (MNXM1102128) [side 1] + hyaluronan (MNXM1582545) [side 2] = UDP-N-acetyl-alpha-D-glucosamine (MNXM1104529) [side 1] + UDP-alpha-D-glucuronate (MNXM1104890) [side 1] + beta-D-4-deoxy-Delta(4)-GlcpA-(1->3)-beta-D-GlcpNAc (MNXM1106091) [side 2]
Not balanced or not checked. Transport between compartments.
Compounds:
- UDP (MNXM1102128; chebi:58223), C9H11N2O12P2, charge -3, SMILES O=C1C=CN([C@@H]2O[C@H](COP(=O)([O-])OP(=O)([O-])[O-])[C@@H](O)[C@H]2O)C(=O)N1
- hyaluronan (MNXM1582545; vmhM:ha), C28H44N2NaO23, charge 1, SMILES CC(O)=N[C@@H]1[C@@H](O[C@@H]2O[C@H](C(=O)O)[C@@H](O[C@@H]3O[C@H](CO)[C@@H](O)[C@H](O[C@@H]4O[C@H](C(=O)O)[C@@H](O)[C@H](O)[C@H]4O)[C@H]3N=C(C)O)[C@H](O)[C@H]2O)[C@H](O)[C@@H](CO)O[C@H]1O.[Na+]
- UDP-N-acetyl-alpha-D-glucosamine (MNXM1104529; chebi:57705), C17H25N3O17P2, charge -2, SMILES CC(=O)N[C@H]1[C@@H](OP(=O)([O-])OP(=O)([O-])OC[C@H]2O[C@@H](N3C=CC(=O)NC3=O)[C@H](O)[C@@H]2O)O[C@H](CO)[C@@H](O)[C@@H]1O
- UDP-alpha-D-glucuronate (MNXM1104890; chebi:58052), C15H19N2O18P2, charge -3, SMILES O=C1C=CN([C@@H]2O[C@H](COP(=O)([O-])OP(=O)([O-])O[C@H]3O[C@H](C(=O)[O-])[C@@H](O)[C@H](O)[C@H]3O)[C@@H](O)[C@H]2O)C(=O)N1
- beta-D-4-deoxy-Delta(4)-GlcpA-(1->3)-beta-D-GlcpNAc (MNXM1106091; chebi:63280), C14H20NO11, charge -1, SMILES CC(=O)N[C@@H]1[C@@H](O[C@@H]2OC(C(=O)[O-])=C[C@H](O)[C@H]2O)[C@H](O)[C@@H](CO)O[C@H]1O

The same reaction in each source database:
- VMH HAS2: hyaluronan biosynthesis, precursor 1 [extracellular] + UDP-N-acetyl-alpha-D-glucosamine(2-) [cytosol] + UDP-D-glucuronate [cytosol] => 2 h [cytosol] + 2 UDP [cytosol] + hyaluronan [extracellular]
